Dlx1as (MGI:MGI:1195983)
Organism: Mus musculus
Type: Gene Ontology causal activity model

Annotated activities:
- Dlx1as acts causally upstream of or within embryonic cranial skeleton morphogenesis [mutant phenotype: PMID 23415800]
- Dlx1as has no recorded molecular function [no data found: GO_REF:0000015]
Other statements:
- Dlx1as has no recorded location [no data found: GO_REF:0000015]